bemesetron
Rattus norvegicus, Comparative Toxicogenomics Database, MeSH C042253

Effects on cell and tissue processes:
- bemesetron results in decreased inhibitory postsynaptic potential, in CA1 Region, Hippocampal, Neurons (PMID 8577400)
